Target: LURAP1L
Organism: Homo sapiens
Identifier: Q8IV03
Protein name: Leucine rich adaptor protein 1-like

Regulation collected from pathway and interaction resources:
- AR (Androgen receptor) regulates transcription of LURAP1L [HTRIdb; PMID 20610535]

Intercellular roles and location: intracellular